Reaction catalysed:
- a 1,2-diacyl-3-O-(beta-D-glucopyranosyl)-sn-glycerol = a 1,2-diacyl-3-O-(beta-D-galactosyl)-sn-glycerol
Rhea reactions: a 1,2-diacyl-3-O-(beta-D-glucopyranosyl)-sn-glycerol = a 1,2-diacyl-3-O-(beta-D-galactosyl)-sn-glycerol (RHEA:46928)

Swiss-Prot proteins (1 in 1 organisms):
- Synechocystis sp. (strain ATCC 27184 / PCC 6803 / Kazusa): MgdE (P74167)

This is EC 5.1.3.34, monoglucosyldiacylglycerol epimerase.
Other names: glucolipid epimerase
Class: Isomerases (EC 5.-.-.-) > Racemases and epimerases (EC 5.1.-.-) > Acting on carbohydrates and derivatives (EC 5.1.3.-)
Comments:
- The enzyme, characterized from cyanobacteria, is involves in the biosynthesis of galactolipids found in their photosynthetic membranes.
